MNXR186442: cysteine:[ThiI sulfur-carrier protein]-L-cysteine sulfurtransferase desulfurase

Reaction: L-alanine + C15812 = a [ThiI sulfur-carrier protein]-L-cysteine + L-cysteine
Not balanced or not checked.
Compounds:
- L-alanine (MNXM1105732; chebi:57972), C3H7NO2, charge 0, SMILES C[C@H]([NH3+])C(=O)[O-]
- C15812 (MNXM163766; seedM:cpd14548)
- a [ThiI sulfur-carrier protein]-L-cysteine (MNXM12970; metacycM:Sulfur-Carrier-Proteins-ThiI), C3H5NOS*2, charge 0, SMILES [*]N[C@@H](CS)C([*])=O
- L-cysteine (MNXM738068; chebi:35235), C3H7NO2S, charge 0, SMILES [NH3+][C@@H](CS)C(=O)[O-]

The same reaction in each source database:
- ModelSEED rxn45692 (cysteine:[ThiI sulfur-carrier protein]-L-cysteine sulfurtransferase desulfurase): L-Cysteine + Sulfur-Carrier-Proteins-ThiI = L-Alanine + C15812
